Caption: Signal-transduction pathway of iloprost-stimulated vasodilation resulting from RBC-derived ATP release and endothelium-derived NO production.
Paper: Merging Microfluidics with Micro-titre Technology for More Efficient Drug Discovery. Nicole V. Tolan, et al. JALA Charlottesv Va. ;13(5):275-279. PMC2990479, Figure 2
Pathway figure: Signal-transduction pathway of iloprost-stimulated vasodilation resulting from RBC-derived ATP release and endothelium-derived NO production
